MNXR156045: enterobacterial common antigen x4 core oligosaccharide lipid A transport periplasm to extracellular

Reaction: enterobacterial common antigen x4 core oligosaccharide lipid A = Periplasmic lipid A binding protein + (enterobacterial common antigen)x4 core oligosaccharide lipid A
Not balanced or not checked.
Compounds:
- enterobacterial common antigen x4 core oligosaccharide lipid A (MNXM1092940; biggM:eca4colipa_LptA)
- Periplasmic lipid A binding protein (MNXM148424; biggM:LptA)
- (enterobacterial common antigen)x4 core oligosaccharide lipid A (MNXM741410; biggM:eca4colipa), C272H451N14O160P4, charge -11, SMILES CCCCCCCCCCCCCC(=O)OC(CCCCCCCCCCC)CC(=O)OC1C(NC(=O)CC(CCCCCCCCCCC)OC(=O)CCCCCCCCCCC)C(OCC2OC(OP(=O)([O-])O)C(NC(=O)CC(O)CCCCCCCCCCC)C(OC(=O)CC(O)CCCCCCCCCCC)C2O)OC(COC2(C(=O)[O-])CC(OC3(C(=O)[O-])CC(OC4(C(=O)[O-])CC(O)C(O)C(C(O)CO)O4)C(OC4OC(C)C(O)C(O)C4O)C(C(O)CO)O3)C(OC3OC(C(O)CO)C(OP(=O)([O-])O)C(OC4OC(C(O)COC5OC(C(O)CO)C(O)C(O)C5O)C(OP(=O)([O-])O)C(OC5OC(COC6OC(CO)C(O)C(O)C6O)C(O)C(OC6OC(CO)C(O)C(O)C6OC6OC(COC7OC(C(O)COC8OC(CO)C(OC9OC(C(=O)[O-])C(OC%10OC(C)C(NC(C)=O)C(OC%11OC(CO)C(OC%12OC(C(=O)[O-])C(OC%13OC(C)C(NC(C)=O)C(OC%14OC(CO)C(OC%15OC(C(=O)[O-])C(OC%16OC(C)C(NC(C)=O)C(OC%17OC(CO)C(OC%18OC(C(=O)[O-])C(OC%19OC(C)C(NC(C)=O)C(O)C%19O)C(O)C%18NC(C)=O)C(O)C%17NC(C)=O)C%16O)C(O)C%15NC(C)=O)C(O)C%14NC(C)=O)C%13O)C(O)C%12NC(C)=O)C(O)C%11NC(C)=O)C%10O)C(O)C9NC(C)=O)C(O)C8NC(C)=O)C(O)C(O)C7O)C(O)C(O)C6O)C5O)C4O)C3O)C(C(O)CO)O2)C1OP(=O)([O-])O

The same reaction in each source database:
- BiGG ECA4COLIPAt1ex (enterobacterial common antigen x4 core oligosaccharide lipid A transport periplasm to extracellular): enterobacterial common antigen x4 core oligosaccharide lipid A C272H447N14O160P4 = (enterobacterial common antigen)x4 core oligosaccharide lipid A + Periplasmic lipid A binding protein
